Akt signaling pathway
Kinome and mRNA expression profiling of high-grade osteosarcoma cell lines implies Akt signaling as possible target for therapy. Marieke L Kuijjer, et al. BMC Med Genomics. 2014;7:4-4. PMC3932036, F5

Akt signaling pathway. The Akt signaling pathway in IPA. Blue: significantly lower, orange: significantly higher phosphorylation in osteosarcoma cell lines, gray, no significant difference in phosphorylation, white: no phosphorylation sites of the particular protein on the PamGene Ser/Thr chip. Blue lines indicate known downstream phosphorylation by the upstream kinase.

Text mining of the figure suggests these Homo sapiens genes: GRB2, ILK, PTEN, CDC37, TSC1, BAD, TSC2, RHEB, NANOG, MTOR, EIF4E
